Pathway: C21-steroid hormone metabolism
Organism: Equus caballus (Horse)

Class: Lipid metabolism

Member: Cholesterol side-chain cleavage enzyme, mitochondrial, gene CYP11A1, UniProt O46515, EC 1.14.15.6
  6 reduced [adrenodoxin] + cholesterol + 3 O2 + 6 H(+) => 4-methylpentanal + pregnenolone + 6 oxidized [adrenodoxin] + 4 H2O [RHEA:35739]
  2 reduced [adrenodoxin] + cholesterol + O2 + 2 H(+) => (22R)-hydroxycholesterol + 2 oxidized [adrenodoxin] + H2O [RHEA:34335]
  (22R)-hydroxycholesterol + 2 reduced [adrenodoxin] + O2 + 2 H(+) => (20R,22R)-20,22-dihydroxycholesterol + 2 oxidized [adrenodoxin] + H2O [RHEA:34339]
  (20R,22R)-20,22-dihydroxycholesterol + 2 reduced [adrenodoxin] + O2 + 2 H(+) => 4-methylpentanal + pregnenolone + 2 oxidized [adrenodoxin] + 2 H2O [RHEA:34343]
  Cofactors: heme
  Location: Mitochondrion inner membrane; Peripheral membrane protein
  Function: A cytochrome P450 monooxygenase that catalyzes the side-chain hydroxylation and cleavage of cholesterol to pregnenolone, the precursor of most steroid hormones. Catalyzes three sequential oxidation reactions of cholesterol, namely the hydroxylation at C22 followed with the hydroxylation at C20 to yield 20R,22R-hydroxycholesterol that is further cleaved between C20 and C22 to yield the C21-steroid pregnenolone and 4-methylpentanal. Mechanistically, uses molecular oxygen inserting one oxygen atom into a substrate and reducing the second into a water molecule. Two electrons are provided by NADPH via a two-protein mitochondrial transfer system comprising flavoprotein FDXR (adrenodoxin/ferredoxin reductase) and nonheme iron-sulfur protein FDX1 or FDX2 (adrenodoxin/ferredoxin).
  Evidence for the pathway: by similarity
